Gluconeogenesis in Orientia tsutsugamushi (strain Boryong) (Rickettsia tsutsugamushi)

Class: Carbohydrate biosynthesis

Member: Triosephosphate isomerase, gene tpiA (OTBS_0140), UniProt A5CC41, EC 5.3.1.1
  D-glyceraldehyde 3-phosphate = dihydroxyacetone phosphate [RHEA:18585]
  Location: Cytoplasm
  Function: Involved in the gluconeogenesis. Catalyzes stereospecifically the conversion of dihydroxyacetone phosphate (DHAP) to D-glyceraldehyde-3-phosphate (G3P).
  Evidence for the pathway: by sequence model
